# (2E,6E)-farnesyl-diphosphate diphosphate-lyase [(+)-epi-isozizaene-forming]
KEGG reaction R07830

Equation:
trans,trans-Farnesyl diphosphate <=> (+)-epi-Isozizaene + Diphosphate

Compounds:
Diphosphate (C00013, H4P2O7)
trans,trans-Farnesyl diphosphate (C00448, C15H28O7P2)
(+)-epi-Isozizaene (C16269, C15H24)

Substrate-product pairs:
trans,trans-Farnesyl diphosphate / (+)-epi-Isozizaene (RC01833)

Pathways:
Sesquiterpenoid and triterpenoid biosynthesis (map00909)
Biosynthesis of secondary metabolites (map01110)

Enzymes:
epi-isozizaene synthase (EC 4.2.3.37)

Orthologs:
epi-isozizaene synthase (eizS, K10156)

Cross-references:
RHEA: 25995
